Relations of Homo sapiens USP15 in PhosphoSitePlus, through Pathway Commons

USP15 has its phosphorylation controlled by ATM [PMID 17478428].